# GguR regulon

Organism: Delftia acidovorans SPH-1
Source: RegPrecise 3
Regulator type: Transcription factor
Size: 11 genes in 3 operons
Method: comparative genomics reconstruction; positions are relative to the first gene's start codon

Regulated operons:
Operon gudD2-tctC2-garD-uxuL2
  Site: AAGTTGTACGACAACGT at -73 (score 5.6)
  gudD2 (Daci_0254): Glucarate dehydratase (EC 4.2.1.40)
  tctC2 (Daci_0255): Tripartite tricarboxylate transporter family receptor, putative transporter for uronates
  garD (Daci_0256): D-galactarate dehydratase (EC 4.2.1.42)
  uxuL2 (Daci_0257): Predicted glucuronolactone/galactarolactone lactonase
Operon tctC1-kdgD-tctC3-serA-gudD-kgsD
  Site: CAGTTGTACGACAACTG at -43 (score 5.3)
  tctC1 (Daci_0252): Tripartite tricarboxylate transporter family receptor, putative transporter for uronates
  kdgD (Daci_0251): 5-dehydro-4-deoxyglucarate dehydratase (EC 4.2.1.41)
  tctC3 (Daci_0250): Tripartite tricarboxylate transporter family receptor, putative transporter for uronates
  serA (Daci_0249): D-3-phosphoglycerate dehydrogenase (EC 1.1.1.95)
  gudD (Daci_0248): Glucarate dehydratase (EC 4.2.1.40)
  kgsD (Daci_0247): Alpha-ketoglutaric semialdehyde dehydrogenase (EC 1.2.1.26)
Operon gguR
  Site: ACGTTGTCGTACAACTT at -26 (score 5.6)
  gguR (Daci_0253): Predicted D-glucarate or D-galactorate utilization regulator, GntR family

Biological process: Glucarate utilization; Galactarate utilization; Galacturonate utilization; Glucuronate utilization
Regulator family: GntR/Others
Regulator locus tag: Daci_0253
Regulog: GguR - Comamonadaceae
